Curated chemical-gene interactions, Comparative Toxicogenomics Database
Organism: Homo sapiens

The compound binds to protein:
- CHRM1, CHRM2, CHRM3, CHRM4, CHRM5 (PMID 21870878)

Compound: 5-(3-(3-hydroxyphenoxy)azetidin-1-yl)-5-methyl-2,2-diphenylhexanamide (MeSH C568516)
